Caption: Regulation of Cholesterol metabolism pathways. Cholesterol is synthesized in the endoplasmic reticulum (ER) from Acetyl-CoA through several steps using different enzymes, including the rate limiting enzyme HMGCOA-reductase (HMGCR). SREBP2 forms a complex with SCAP, a sensor of cholesterol, which is anchored at the ER membrane. When cholesterol is high, the sensor SCAP interact to INSIG protein, maintaining the SREBP2/SCAP complex at the ER membrane. When cholesterol level is low, SREBP2/SCAP complex can translocate to the Golgi where SREBP2 is activated by a cleavage. The activated SREBP2 can then translocate to the nucleus to induce the transcription of genes coding cholesterol synthesis enzymes, such as HMGCOA-reductase (HmcR), HMGCO-synthase (HmgcS), Squalen Synthas (SqSyn), Cyp51, Dhcr. This is associated to a negative feedback loop on cholesterol synthesis pathway. Sterol accumulation in the ER membrane triggers proteasome-mediated degradation of HMGCR through INSIG/GRP78-mediated mechanism. In parallel, the enzyme CYP46A1 can catalyze the cholesterol into 24S-OHC, a ligand of the nuclear receptor LXR. When the 24S-OHC binds to LXR, a co-activator is recruited and induce the transcription of genes involved in cholesterol efflux (Abca1, ApoE), leading to a decrease of intracellular cholesterol level. Yellow lightning points out altered functions in cholesterol metabolism in HD. Created with BioRender.com.
Paper: Altered Cholesterol Homeostasis in Huntington’s Disease. Radhia Kacher, et al. Front Aging Neurosci. 2022;14:797220. PMC9063567, F2
Pathway figure: Altered Cholesterol Homeostasis in Huntington’s Disease
